EMX2 (Homo sapiens): relations recorded in Comparative Toxicogenomics Database
Pathway Commons computed the links between genes from records about chemicals. Many just mean that two genes share a chemical or a treatment in the cited papers.

EMX2 has its expression controlled by BMP4 [PMID 34480604]; EGF [PMID 34480604]; FGF1 [PMID 34480604]; FGF2 [PMID 34480604]; FGF9 [PMID 34480604]; HGF [PMID 34480604]; INHBA [PMID 34480604]; INS [PMID 28628672]; NOG [PMID 27188386]; WNT3A [PMID 34480604].
EMX2 is affected by 15-acetyldeoxynivalenol [PMID 23792671]; 3-isobutyl-1-methyl-7H-xanthine [PMID 28628672]; CHIR 99021 [PMID 34480604]; L-ascorbic acid [PMID 34480604]; L-ascorbic acid 2-phosphate [PMID 34480604]; Mercury [PMID 16823088]; Resveratrol [PMID 23557933]; Silver [PMID 26551752]; XAV939 [PMID 34480604]; acrylamide [PMID 32763439]; aflatoxin B1 [PMID 27153756]; all-trans-retinoic acid [PMID 33167477]; amphotericin B [PMID 28534445]; arotinoid acid [PMID 34480604]; azoxystrobin [PMID 33512557]; benzo[a]pyrene [PMID 27901495]; beta-naphthoflavone [PMID 32858204]; bis(2-ethylhexyl) phthalate [PMID 31163220]; bisphenol A [PMID 28628672, 31601247]; cortisol [PMID 34480604]; dexamethasone [PMID 28628672]; dorsomorphin [PMID 27188386]; entinostat [PMID 26272509]; hydroquinone O-beta-D-glucopyranoside [PMID 17103032]; indometacin [PMID 28628672].
EMX2 is affected by melphalan [PMID 22363485]; methylmercury chloride [PMID 22555245, 28001369, 34089799]; nickel atom [PMID 25583101]; phenylmercury acetate [PMID 26272509, 27188386]; picoxystrobin [PMID 33512557]; rotenone [PMID 33512557]; silicon dioxide [PMID 23806026]; sodium arsenite [PMID 34032870, 37682722]; trichostatin A [PMID 24935251, 26272509, 27188386]; valproic acid [PMID 9098922, 23179753, 24383497, 24849673, 24935251, 25979313 and 3 more].